Regulation of programmed cell death enabled by tbk1 Drer
GO-CAM causal activity model. Organism: Danio rerio.
Gene products: tbk1

Activities:
1. activity of tbk1 [mutant phenotype: PMID 40075110]
   is causally upstream of or within regulation of programmed cell death [mutant phenotype: PMID 40075110]